Pathway figure: Rod pathways in the mouse retina: identified pathways by which rod (R)-generated signals can traverse the retinal circuitry en route to ganglion cells
Paper: Dark-adapted response threshold of OFF ganglion cells is not set by OFF bipolar cells in the mouse retina. A. Cyrus Arman, et al. J Neurophysiol. 2012 May 15;107(10):2649-2659. PMC3362285, F1

Caption: Rod pathways in the mouse retina: identified pathways by which rod (R)-generated signals can traverse the retinal circuitry en route to ganglion cells. In the rod bipolar pathway rods converge on rod ON bipolar cells (RB), which in turn provide glutamatergic input (+) to AII amacrine cells. AII amacrine cells make glycinergic inhibitory (−) synapses with both OFF ganglion cells (OFF GC) and OFF cone bipolar cells (OFF BC). OFF cone bipolar cells in turn relay glutamatergic (+) input to OFF ganglion cells. In the secondary rod pathways, OFF cone bipolar cells receive excitatory input from the cone photoreceptor (C) pedicles, or directly from rod spherules, depending on their subclass (see discussion).
